BRMS1
Type: protein
Organism: Homo sapiens
Identifier: Q9HCU9
Protein name: Breast cancer metastasis-suppressor 1

Targets:
BRMS1 up-regulates the activity of KDM1A by binding. PMID 30416854
BRMS1 destabilizes EP300 by ubiquitination. PMID 23269275